Organism: Streptococcus dysgalactiae subsp. equisimilis GGS_124
Source: RegPrecise 3
Regulator type: RNA regulatory element
Size: 2 genes in 1 operons
Method: comparative genomics reconstruction; positions are relative to the first gene's start codon

Regulated operons:
- xpt-pbuX. Element: GAATTCAATAATGAC... at -181 (score 49.1). Genes: xpt (SDEG_0895): Xanthine phosphoribosyltransferase (EC 2.4.2.22); pbuX (SDEG_0896): Xanthine/uracil permease.

Regulon: Purine regulon
Biological process: Purine metabolism
Effector: Adenine; Guanine
Regulator family: RF00167
Regulog: Purine - Streptococcaceae
